MNXR109602: R05455

Reaction: H(+) + 2-succinylbenzoyl-CoA = CoA + Spirodilactone
Mass and charge balanced.
Compounds:
- H(+) (MNXM1; mnx:PROTON), H, charge 1, SMILES [H+]
- 2-succinylbenzoyl-CoA (MNXM726805; chebi:57364), C32H39N7O20P3S, charge -5, SMILES CC(C)(COP(=O)([O-])OP(=O)([O-])OC[C@H]1O[C@@H](N2C=NC3=C2N=CN=C3N)[C@H](O)[C@@H]1OP(=O)([O-])[O-])[C@@H](O)C(=O)NCCC(=O)NCCSC(=O)CCC(=O)C1=CC=CC=C1C(=O)[O-]
- CoA (MNXM727276; chebi:57287), C21H32N7O16P3S, charge -4, SMILES CC(C)(COP(=O)([O-])OP(=O)([O-])OC[C@H]1O[C@@H](N2C=NC3=C2N=CN=C3N)[C@H](O)[C@@H]1OP(=O)([O-])[O-])[C@@H](O)C(=O)NCCC(=O)NCCS
- Spirodilactone (MNXM7782; chebi:9239), C11H8O4, charge 0, SMILES O=C1CCC2(O1)OC(=O)C1=C2C=CC=C1

The same reaction in each source database:
- KEGG R05455: 2-Succinylbenzoyl-CoA <=> Spirodilactone + CoA
- ModelSEED rxn03755 (R05455): H+ + Succinylbenzoyl-CoA = CoA + Spirodilactone
